PEDV-induced apoptosis signalling pathway
Porcine epidemic diarrhea virus infections induce apoptosis in Vero cells via a reactive oxygen species (ROS)/p53, but not p38 MAPK and SAPK/JNK signalling pathways. Xingang Xu, et al. Vet Microbiol. 2019 May;232:1-12. PMC7117205, F10

Schematic diagram of the PEDV-induced apoptosis signalling pathway. PEDV infection increased ROS accumulation and further promoted p53 activation and transfer of p53 to the nucleus. PEDV infection promoted apoptosis by increasing Bax expression and inhibiting Bcl-2 expression. Inhibition of activated p53 and ROS reduced the ratio of Bax/Bcl-2 and apoptotic rate, thus ROS and p53 participated in PEDV-induced apoptosis. PEDV infection activated p38 MAPK and SAPK/JNK signal pathway whereas p38 MAPK and SAPK/JNK activation had nothing to do with PEDV-induced apoptosis. →: activation; ⊥: inhibition.
